Reaction: NAD+ + Acyl-[acyl-carrier protein] <-> NADH + H+ + trans-2,3-Dehydroacyl-[acyl-carrier protein] (SABIO-RK)
Pathways: Fatty acid biosynthesis
KEGG Reaction: R01403